EC 1.1.1.146: 11beta-hydroxysteroid dehydrogenase (BRENDA) (part 1 of 15)
Synonyms: 11 beta-hydroxysteroid dehydrogenase type 1, 11-beta hydroxysteroid dehydrogenase type 1, 11-beta-HSD1, 11-beta-HSD1 (oxidase) NADP+, 11-beta-HSD2, 11-beta-hydroxysteroid dehydrogenase type1, 11-DH, 11-DH2, 11-oxoreductase, 11beta hydroxysteroid dehydrogenase type 1, 11beta-HSD, 11beta-HSD 1, 11beta-HSD type 1, 11beta-HSD-1, 11beta-HSD-2, 11beta-HSD1, 11beta-HSD1A, 11beta-HSD2, 11beta-hydroxy steroid dehydrogenase, 11beta-hydroxy steroid dehydrogenase type 2, 11beta-hydroxysteroid dehydrogenase, 11beta-hydroxysteroid dehydrogenase 1, 11beta-hydroxysteroid dehydrogenase 2, 11beta-hydroxysteroid dehydrogenase isoforms 1, 11beta-hydroxysteroid dehydrogenase type 1, 11beta-hydroxysteroid dehydrogenase type 2, 11beta-hydroxysteroid dehydrogenase type I, 11beta-hydroxysteroid dehydrogenase type-1, 11beta-hydroxysteroid dehydrogenase-1, 11beta-hydroxysteroid dehydrogenases type 1, 11beta-hydroxysteroid type 1 dehydrogenase, 11beta-hydroxysteroid-dehydrogenase type I, 11betaHSD1, 11betaHSD2, 11HSD1, beta-hydroxysteroid dehydrogenase, corticosteroid 11-reductase, corticosteroid 11beta-dehydrogenase, dehydrogenase, 11beta-hydroxy steroid, HSD1, HSD11B, HSD11B1, Hsd11B2, HSD2, hydroxysteroid (11-beta) dehydrogenase, isozyme 11beta-HSD1, More, NAD-dependent 11-beta-hydroxysteroid dehydrogenase, NADP(+)-dependent 11beta-dehydrogenase, NADP+-dependent 11beta-hydroxysteroid dehydrogenase 1, type 1 11beta-hydroxysteroid dehydrogenase
BRENDA pathways: androgen and estrogen metabolism
KEGG pathways: Microbial metabolism in diverse environments; Steroid hormone biosynthesis
MetaCyc pathways: 11-oxyandrogens biosynthesis; androgen biosynthesis; iso-bile acids biosynthesis II; testosterone and androsterone degradation to androstendione (aerobic)

Hult, M.; Nobel, C.S.I.; Abrahmsen, L.; Nicoll-Griffith, D.A.; Jörnvall, H.; Oppermann, U.C.T. Novel enzymological profiles of human 11beta-hydroxysteroid dehydrogenase type 1 (2001), Chem. Biol. Interact., 130-132, 805-8014.
Organisms: Homo sapiens
Protein: isoenzyme type 1
Natural substrates and products: 17,21-dihydroxy-pregn-4-ene-3,11,20-trione + NADPH <=> 11beta,17,21-trihydroxy-pregn-4-ene-3,20-dione + NADP+ (i.e. cortisone; product: i.e. cortisol)
Substrates and products: 2,3-benzoylphenyl-propanoic acid + NADPH <=> 2,3-benzoylphenyl-propanol + NADP+ (widely used in human and veterinarian medicine); 2,3-benzoylphenyl-propanoic acid + NADPH <=> 2,3-benzoylphenyl-propanol + NADP+ (i.e. ketoprofen); 5,5-dimethyl-3-(3-fluorphenyl)-4-(4-methylsulfonyl)phenyl-2-(5H-furanone)-lactol + NADP+ <=> 5,5-dimethyl-3-(3-fluorphenyl)-4-(4-methylsulfonyl)phenyl-2-(5H-furanone)-lactone + NADPH (i.e. DFU-lactol); 5,5-dimethyl-3-(3-fluorphenyl)-4-(4-methylsulfonyl)phenyl-2-(5H-furanone)-lactol + NADP+ <=> 5,5-dimethyl-3-(3-fluorphenyl)-4-(4-methylsulfonyl)phenyl-2-(5H-furanone)-lactone + NADPH (reduced product of the selective cyclooxygenase type 2 inhibitor DFU); dexamethasone + NADP+ -> 11-dehydromethasone + NADPH; metapyrone + NADPH + H+ <=> 7alpha-hydroxycholesterol + NADP+; metyrapone + NADPH <=> ? + NADP+
Cofactors: NADP+; NADPH
KM: 0.0038 mM for 17,21-dihydroxy-pregn-4-ene-3,11,20-trione (i.e. cortisone); 0.0038 mM for 17,21-dihydroxy-pregn-4-ene-3,11,20-trione (microsomal fraction from transformed Pichia pastoris strain with human enzyme); 0.0092 mM for 11beta,17,21-trihydroxy-pregn-4-ene-3,20-dione (i.e. cortisol); 0.0092 mM for 11beta,17,21-trihydroxy-pregn-4-ene-3,20-dione (microsomal fraction from transformed Pichia pastoris strain with human enzyme); 0.0102 mM for 11beta,17,21-trihydroxy-pregn-4-ene-3,20-dione (i.e. cortisol); 0.0102 mM for 11beta,17,21-trihydroxy-pregn-4-ene-3,20-dione (purified recombinant enzyme); 0.02 mM for 2,3-benzoylphenyl-propanoic acid (microsomal fraction from transformed Pichia pastoris strain with human enzyme); 0.37 mM for metapyrone (microsomal fraction from transformed Pichia pastoris strain with human enzyme); 0.581 mM for 5,5-dimethyl-3-(3-fluorphenyl)-4-(4-methylsulphonyl)phenyl-2-(5H-furanone)-lactol (microsomal fraction from transformed Pichia pastoris strain with human enzyme); 0.961 mM for 5,5-dimethyl-3-(3-fluorphenyl)-4-(4-methylsulphonyl)phenyl-2-(5H-furanone)-lactol (purified recombinant enzyme)
Post-translational modification: glycoprotein
Cloning: expression in Pichia pastoris
Purification: near homogeneity, recombinant enzyme
Names used: 11beta-HSD

Walker, E.A.; Clarks, A.M.; Hewison, M.; Ride, J.P.; Steward, P.M. Functional expression, characterization, and purification of the catalytic domain of human 11-beta-hydroxysteroid dehydrogenase type 1 (2001), J. Biol. Chem., 276, 21343-21350.
Organisms: Homo sapiens
Protein: isoenzyme type 1
Natural substrates and products: 17,21-dihydroxy-pregn-4-ene-3,11,20-trione + NADPH <=> 11beta,17,21-trihydroxy-pregn-4-ene-3,20-dione + NADP+ (implicated in the pathogenesis of insulin resistance and obesity; product: i.e. cortisol); 17,21-dihydroxy-pregn-4-ene-3,11,20-trione + NADPH <=> 11beta,17,21-trihydroxy-pregn-4-ene-3,20-dione + NADP+ (i.e. cortisone; product: i.e. cortisol)
Cofactors: NADP+; NADPH
KM: 0.0014 mM for 11beta,17,21-trihydroxy-pregn-4-ene-3,20-dione (i.e. cortisol); 0.0014 mM for 11beta,17,21-trihydroxy-pregn-4-ene-3,20-dione (recombinant catalytic domain); 0.0095 mM for 17,21-dihydroxy-pregn-4-ene-3,11,20-trione (i.e. cortisone); 0.0095 mM for 17,21-dihydroxy-pregn-4-ene-3,11,20-trione (recombinant catalytic domain)
Post-translational modification: glycoprotein
Variants: C272S (ability to form disulfide bonds abolished, but no change in activity or Km)
Cloning: expression in Escherichia coli, catalytic domain
Purification: to homogeneity, recombinant catalytic domain
Names used: 11beta-HSD (2 isoforms: 11beta-HSD1 and 11beta-HSD2)

Oppermann, U.C.T.; Persson, B.; Jornvall, H. The 11beta-hydroxysteroid dehydrogenase system, a determinant of glucocorticoid and mineralocorticoid action (1997), Eur. J. Biochem., 249, 355-360.
Organisms: Comamonas testosteroni, Homo sapiens, Mus musculus, Oryctolagus cuniculus
Protein: isoenzymes type 1 and type 2 [Comamonas testosteroni, Homo sapiens, Mus musculus]; rabbit; isoenzymes type 1 and type 2 [Oryctolagus cuniculus]
Natural substrates and products: 17,21-dihydroxy-pregn-4-ene-3,11,20-trione + NADPH <=> 11beta,17,21-trihydroxy-pregn-4-ene-3,20-dione + NADP+ (type-1 enzyme works as a reductase, generating active cortisol, type-2 enzyme works exclusively as a dehydrogenase by inactivating glucocorticoids; product: i.e. cortisol) [Mus musculus, Homo sapiens, Oryctolagus cuniculus, Comamonas testosteroni]; 17,21-dihydroxy-pregn-4-ene-3,11,20-trione + NADPH <=> 11beta,17,21-trihydroxy-pregn-4-ene-3,20-dione + NADP+ (i.e. cortisone; product: i.e. cortisol) [Mus musculus, Homo sapiens, Oryctolagus cuniculus, Comamonas testosteroni]
Cofactors: NADP+ [Mus musculus, Homo sapiens, Oryctolagus cuniculus, Comamonas testosteroni]; NADPH [Mus musculus, Homo sapiens, Oryctolagus cuniculus, Comamonas testosteroni]
Post-translational modification: glycoprotein [Mus musculus, Homo sapiens, Oryctolagus cuniculus, Comamonas testosteroni]
Names used: 11beta-HSD (2 isoforms: 11beta-HSD1 and 11beta-HSD2) [Mus musculus, Homo sapiens, Oryctolagus cuniculus]; 11beta-HSD (NAD-specific 11beta-HSD isoform type 2) [Homo sapiens, Comamonas testosteroni]

Latif, S.A.; Sheff, M.F.; Ribeiro, C.E.; Morris, D.J. Selective inhibition of sheep kidney 11beta-hydroxysteroid dehydrogenase isoform 2 activity by 5alpha-reduced (but not 5beta) derivates of adrenocorticosteroids (1997), Steroids, 62, 230-237.
Organisms: Rattus sp.
Protein: isoform 11beta-HSD1
Natural substrates and products: 11beta,21-dihydroxypregn-4-en-3,20-dione + NAD+ -> 21-hydroxy-pregn-4-en-3,11,20-trione + NADH + H+ (i.e. corticosterone); 11beta,21-dihydroxypregn-4-en-3,20-dione + NADP+ <=> 21-hydroxy-pregn-4-en-3,11,20-trione + NADPH + H+ (i.e. corticosterone isoform 11beta-HSD1)
Cofactors: NAD+; NADH; NADP+ (isoform 11beta-HSD1); NADPH (isoform 11beta-HSD1)
Inhibitors (-): 11-deoxycorticosterone (IC50: 0.031 mM); 4-pregnen-11,17-diol-3,20-dione (IC50: 0.1 mM); 4-pregnen-11alpha-ol-3,20-dione (IC50: 0.0095 mM); 4-pregnen-11beta-ol-3,20-dione (IC50: 0.011 mM); 4-pregnen-16alpha-ol-3,20-dione (IC50: 0.9 mM); 4-pregnen-17,21-diol-3,20-dione (IC50: 0.07 mM); 4-pregnen-17alpha,20alpha-diol-3-one (IC50: 0.115 mM); 4-pregnen-17alpha-ol-3,20-dione (IC50: 0.19 mM); 4-pregnen-20alpha-ol-3-one (IC50: 0.022 mM); 4-pregnen-20beta-ol-3-one (IC50: 0.031 mM); 4-pregnen-21-ol-3,20-dione (IC50: 0.031 mM); 4-pregnen-3,11,20-trione (IC50: 0.19 mM); 4-pregnen-3,20-dione (IC50: 0.015 mM); 5-pregnen-3beta,11beta-diol-20-one (IC50: 0.0095 mM); 5alpha-pregnan-11alpha-ol-3,20-dione (IC50: 0.0027 mM); 5alpha-pregnan-11beta,17alpha,21-triol-3,20-dione (IC50: 0.04 mM); 5alpha-pregnan-11beta,21-diol-3,20-dione (IC50: 0.0075 mM); 5alpha-pregnan-3alpha,11beta,17alpha,21-tetrol-20-one (IC50: 0.18 mM); 5alpha-pregnan-3alpha,11beta,21-triol-20-one (IC50: 0.008 mM); 5alpha-pregnan-3alpha,11beta-diol-20-one (IC50: 0.016 mM); 5alpha-pregnan-3alpha,17alpha,21-triol-11,20-dione (IC50: 0.24 mM); 5alpha-pregnan-3alpha,21-diol-11,20-dione (IC50: 0.029 mM); 5alpha-Pregnan-3alpha,21-diol-20-one (IC50: 0.031 mM); 5alpha-pregnan-3alpha-ol-20-one (IC50: 0.014 mM); 5beta-pregnan-3alpha,11alpha-diol-20-one (IC50: 0.08 mM); 5beta-pregnan-3alpha,11beta,17alpha,21-tetrol-20-one (IC50: 0.12 mM); 5beta-pregnan-3alpha,11beta,21-triol-20-one (IC50: 0.14 mM); 5beta-pregnan-3alpha,11beta-diol-20-one (IC50: 0.0 mM); 5beta-Pregnan-3alpha,21-diol-20-one (IC50: 0.003 mM); 5beta-Pregnan-3alpha-ol-20-one (IC50: 0.012 mM)
IC50: 0.0027 mM for 5alpha-pregnan-11alpha-ol-3,20-dione (IC50: 0.0027 mM); 0.003 mM for 5beta-Pregnan-3alpha,21-diol-20-one (IC50: 0.003 mM); 0.0075 mM for 5alpha-pregnan-11beta,21-diol-3,20-dione (IC50: 0.0075 mM); 0.008 mM for 5alpha-pregnan-3alpha,11beta,21-triol-20-one (IC50: 0.008 mM); 0.0095 mM for 4-pregnen-11alpha-ol-3,20-dione (IC50: 0.0095 mM); 0.0095 mM for 5-pregnen-3beta,11beta-diol-20-one (IC50: 0.0095 mM); 0.011 mM for 4-pregnen-11beta-ol-3,20-dione (IC50: 0.011 mM); 0.012 mM for 5beta-Pregnan-3alpha-ol-20-one (IC50: 0.012 mM); 0.014 mM for 5alpha-pregnan-3alpha-ol-20-one (IC50: 0.014 mM); 0.015 mM for 4-pregnen-3,20-dione (IC50: 0.015 mM); 0.016 mM for 5alpha-pregnan-3alpha,11beta-diol-20-one (IC50: 0.016 mM); 0.022 mM for 4-pregnen-20alpha-ol-3-one (IC50: 0.022 mM); 0.029 mM for 5alpha-pregnan-3alpha,21-diol-11,20-dione (IC50: 0.029 mM); 0.031 mM for 11-deoxycorticosterone (IC50: 0.031 mM); 0.031 mM for 5alpha-Pregnan-3alpha,21-diol-20-one (IC50: 0.031 mM); 0.031 mM for 4-pregnen-21-ol-3,20-dione (IC50: 0.031 mM); 0.031 mM for 4-pregnen-20beta-ol-3-one (IC50: 0.031 mM); 0.04 mM for 5alpha-pregnan-11beta,17alpha,21-triol-3,20-dione (IC50: 0.04 mM); 0.07 mM for 4-pregnen-17,21-diol-3,20-dione (IC50: 0.07 mM); 0.08 mM for 5beta-pregnan-3alpha,11alpha-diol-20-one (IC50: 0.08 mM); 0.1 mM for 4-pregnen-11,17-diol-3,20-dione (IC50: 0.1 mM); 0.115 mM for 4-pregnen-17alpha,20alpha-diol-3-one (IC50: 0.115 mM); 0.12 mM for 5beta-pregnan-3alpha,11beta,17alpha,21-tetrol-20-one (IC50: 0.12 mM); 0.14 mM for 5beta-pregnan-3alpha,11beta,21-triol-20-one (IC50: 0.14 mM); 0.18 mM for 5alpha-pregnan-3alpha,11beta,17alpha,21-tetrol-20-one (IC50: 0.18 mM); 0.19 mM for 4-pregnen-17alpha-ol-3,20-dione (IC50: 0.19 mM); 0.19 mM for 4-pregnen-3,11,20-trione (IC50: 0.19 mM); 0.24 mM for 5alpha-pregnan-3alpha,17alpha,21-triol-11,20-dione (IC50: 0.24 mM); 0.9 mM for 4-pregnen-16alpha-ol-3,20-dione (IC50: 0.9 mM)
KM: 0.002 mM for 11beta,21-dihydroxypregn-4-en-3,20-dione (isoform 11beta-HSD1)
Source tissue: kidney; liver

Ferrari, P.; Smith, R.E.; Funder, J.W.; Krozowski, Z.S. Substrate and inhibitor specificity of the clones human 11beta-hydroxysteroid dehydrogenase type 2 isoform (1996), Am. J. Physiol., 270, E900-904.
Organisms: Homo sapiens
Protein: isoenzymes type 1 and type 2
Natural substrates and products: 11beta,21-dihydroxypregn-4-en-3,20-dione + NADP+ => 21-hydroxy-pregn-4-en-3,11,20-trione + NADPH (i.e. corticosterone, significant higher rate of conversion for 11-beta-HSD2 than for 11-beta-HSD1)
Substrates and products: dexamethasone + NADP+ => 11-dehydromethasone + NADPH (isoform 11-beta-HSD2 shows significantly higher rate of conversion than isoform 11-betaHSD1)
Cofactors: NADPH
Inhibitors (-): 11-deoxycorticosterone; 11beta,17,21-trihydroxy-pregn-4-ene-3,20-dione (i.e. cortisol); progesterone
Names used: 11-beta-HSD1

Alfaidy, N.; Blot-Chabaud, M.; Robic, D.; Kenouch, S.; Bourbouze, R.; Bonvalet, J.P.; Farman, N. Characteristics and regulation of 11beta-hydroxysteroid dehydrogenase of proximal and distal nephron (1995), Biochim. Biophys. Acta, 1243, 461-468.
Organisms: Rattus norvegicus
Natural substrates and products: 11beta,21-dihydroxypregn-4-en-3,20-dione + NADP+ <=> 21-hydroxy-pregn-4-en-3,11,20-trione + NADPH (in aldosterone-insensitive Pars Recta)
Inhibitors (-): aldosterone, no effect
Source tissue: kidney; pars recta (aldosterone-insensitive, NADP+ specificity)

Blum , S.; Buhler, H. Characterization of human placental 11beta-hydroxysteroid dehydrogenase, a key enzyme of cortocosteroid metabolism (1995), Cell. Physiol. Biochem., 5, 167-175.
Organisms: Homo sapiens
Natural substrates and products: 11beta,21-dihydroxypregn-4-en-3,20-dione + NADP+ => 21-hydroxy-pregn-4-en-3,11,20-trione + NADPH (i.e. corticosterone, only oxidative activity)
Cofactors: NADP+ (clear but not exclusive preference for NAD+)
Inhibitors (-): 3-[(3-cholamidopropyl)dimethylammonio]-1-propanesulfonate (IC50 in the presence of NADP+: 0.12 mM, IC50 in the presence of NAD+: 5.6 mM; i.e. CHAPS); 3beta-hydroxy-11-oxo-18beta-olean-12-en-30-oic-acid (IC50 in the presence of NAD+: 0.000097 mM, IC50 in the presence of NADP+: 0.0003 mM; i.e. glycyrrhetinic acid)
IC50: 0.0003 mM for 3beta-hydroxy-11-oxo-18beta-olean-12-en-30-oic-acid (pH and temperature not specified in the publication); 0.12 mM for 3-[(3-cholamidopropyl)dimethylammonio]-1-propanesulfonate (pH and temperature not specified in the publication)
KM: 0.0000063 mM for NADP+ (reduction of corticosterone, pH and temperature not specified in the publication); 0.000034 mM for 11beta,21-dihydroxypregn-4-en-3,20-dione (pH and temperature not specified in the publication)
Source tissue: placenta (constitutes an important barrier for 11-OH steroids during pregnancy between maternal and fetal organism, presence of two isoforms)

Ozols, J. Lumenal orientation and post-translational modifications of the liver microsomal 11beta-hydroxysteroid dehydrogenase (1995), J. Biol. Chem., 270, 2305-2312.
Organisms: Oryctolagus cuniculus
Protein: rabbit
Natural substrates and products: 11beta,21-dihydroxypregn-4-en-3,20-dione + NADP+ -> 21-hydroxy-pregn-4-en-3,11,20-trione + NADPH + H+
Cofactors: NADP+
Source tissue: liver
Post-translational modification: glycoprotein (high-mannose carbohydrates at Asn-122, Asn-161, Asn-206); one disulfide bond linking Cys-77 and Cys-212
Subunits: x * 35000, SDS-PAGE
Molecular weight: 35000 Da (x * 35000, SDS-PAGE)
Purification: to homogeneity, chromatography techniques

Lakshim, V.; Nath, N.; Muneyyirci-Delale, O. Characterization of 11beta-hydroxysteroid dehydrogenase of human placenta: Evidence for the existence of two species of 11beta-hydroxysteroid dehydrogenases (1993), J. Steroid Biochem. Mol. Biol., 45, 391-397.
Organisms: Homo sapiens
Natural substrates and products: 11beta,17,21-trihydroxy-pregn-4-ene-3,20-dione + NADP+ <=> 17,21-dihydroxy-pregn-4-ene-3,11,20-trione + NADPH (i.e. cortisol; product: i.e. cortisol); 11beta,21-dihydroxypregn-4-en-3,20-dione + NADP+ <=> 21-hydroxy-pregn-4-en-3,11,20-trione + NADPH (i.e. cortisone)
Cofactors: NADPH
Source tissue: placenta (two forms present, one NAD-specific the other NADP+-dependent)

Monder, C. The forms and functions of 11beta-hydroxysteroid dehydrogenase (1993), J. Steroid Biochem. Mol. Biol., 45, 161-165.
Organisms: Rattus norvegicus
Natural substrates and products: 17,21-dihydroxy-pregn-4-ene-3,11,20-trione + NADPH -> 11beta,17,21-trihydroxy-pregn-4-ene-3,20-dione + NADP+ (i.e. cortisone, stable dehydrogenase activity, unstable oxidoreductase activity; product: i.e. cortisol)
Cofactors: NADP+
Inhibitors (-): 3beta-hydroxy-11-oxo-18beta-olean-12-en-30-oic-acid (i.e. glycyrrhetinic acid; more effective for 11-dehydrogenase than for 11-oxoreductase activity)
Source tissue: kidney; liver
Cloning: expression in CHO cells

Hundertmark, S.; Ragosch, V.; Schein, B.; Buhler, H.; Fromm, M.; Lorenz, U.; Weitzel, H.K. 11-beta-Hydroxysteroid dehydrogenase of rat lung: Enzyme kinetic, oxidase-reductase ration, electrolyte and trace element dependence (1993), Enzyme Protein, 47, 83-91.
Organisms: Rattus norvegicus, Rattus sp.
Natural substrates and products: 11beta,21-dihydroxypregn-4-en-3,20-dione + NAD+ => 21-hydroxy-pregn-4-en-3,11,20-trione + NADH + H+ (no enzyme activity in reverse reaction direction) [Rattus sp.]; 11beta,21-dihydroxypregn-4-en-3,20-dione + NAD+ => 21-hydroxy-pregn-4-en-3,11,20-trione + NADH + H+ (i.e. corticosterone) [Rattus sp.]; 11beta,21-dihydroxypregn-4-en-3,20-dione + NADP+ <=> 21-hydroxy-pregn-4-en-3,11,20-trione + NADPH + H+ (5.5times higher affinity for 11-dehydrocorticosterone than for cortisone, 24times higher affinity of corticosterone to 11-dehydrogenase than of cortisol, predominant reductive activity) [Rattus sp.]; 11beta,21-dihydroxypregn-4-en-3,20-dione + NADP+ <=> 21-hydroxy-pregn-4-en-3,11,20-trione + NADPH (i.e. corticosterone, 5.5times higher affinity for 11-dehydrocorticosterone than for cortisone, 24times higher affinity of corticosterone to 11-dehydrogenase than of cortisol, predominant reductive activity) [Rattus norvegicus]; 17,21-dihydroxy-pregn-4-ene-3,11,20-trione + NADPH <=> 11beta,17,21-trihydroxy-pregn-4-ene-3,20-dione + NADP+ (5.5 times lower affinity than for 11-dehydrocorticosterone; product: i.e. cortisol) [Rattus sp.]; 17,21-dihydroxy-pregn-4-ene-3,11,20-trione + NADPH <=> 11beta,17,21-trihydroxy-pregn-4-ene-3,20-dione + NADP+ (i.e. cortisone; product: i.e. cortisol) [Rattus sp.]; 17,21-dihydroxy-pregn-4-ene-3,11,20-trione + NADPH <=> 11beta,17,21-trihydroxy-pregn-4-ene-3,20-dione + NADP+ (i.e. cortisone, 5.5 times lower affinity than for 11-dehydrocorticosterone; product: i.e. cortisol) [Rattus norvegicus]
Cofactors: NAD+ (20 times lower affinity than for NADP+) [Rattus sp.]; NADH (no substrate affinity) [Rattus sp.]; NADP+ [Rattus sp.]; NADP+ (20 times higher affinity than for NAD+) [Rattus norvegicus]; NADPH [Rattus sp.]
Inhibitors (-): NADP+ (50% inhibition at 220 nmol) [Rattus norvegicus, Rattus sp.]
KM: 0.00108 mM for 11beta,21-dihydroxypregn-4-en-3,20-dione [Rattus sp.]; 0.00108 mM for 11beta,21-dihydroxypregn-4-en-3,20-dione (i.e. cortisol,temperature not specified in the publication, pH 9) [Rattus norvegicus]; 0.00156 mM for 21-hydroxy-pregn-4-en-3,11,20-trione [Rattus sp.]; 0.00156 mM for 21-hydroxy-pregn-4-en-3,11,20-trione (temperature not specified in the publication, pH 9) [Rattus norvegicus]; 0.00372 mM for NADPH [Rattus sp.]; 0.00372 mM for NADPH (temperature not specified in the publication, pH 9) [Rattus norvegicus]; 0.00427 mM for NADP+ [Rattus sp.]; 0.00427 mM for NADP+ (temperature not specified in the publication, pH 9) [Rattus norvegicus]; 0.00875 mM for 17,21-dihydroxy-pregn-4-ene-3,11,20-trione (i.e. cortisone) [Rattus sp.]; 0.00875 mM for 17,21-dihydroxy-pregn-4-ene-3,11,20-trione (i.e. cortisone, temperature not specified in the publication, pH 9) [Rattus norvegicus]; 0.0249 mM for 11beta,17,21-trihydroxy-pregn-4-ene-3,20-dione (i.e. cortisol) [Rattus sp.]; 0.091 mM for NAD+ [Rattus sp.]
Source tissue: lung (fetal, adult) [Rattus norvegicus, Rattus sp.]
pH optimum: 6.5 (reductase activity) [Rattus norvegicus, Rattus sp.]; 9 (oxidase activity) [Rattus norvegicus, Rattus sp.]
Storage: -20°C, 0.01 M sodium phosphate, pH 7.4, 0.25 M sucrose, 6 weeks [Rattus norvegicus, Rattus sp.]

Buhler, H.; Perschel, F.H.; Hierholzer, K. Inhibition of rat renal 11beta-hydroxysteroid dehydrogenase by steroidal compounds and triterpenoids; structure/function relationship (1991), Biochim. Biophys. Acta, 1075, 206-212.
Organisms: Rattus sp.
Natural substrates and products: 11beta,21-dihydroxypregn-4-en-3,20-dione + NADP+ <=> 21-hydroxy-pregn-4-en-3,11,20-trione + NADPH + H+
Cofactors: NADP+; NADPH
Inhibitors (-): 3-[(3-cholamidopropyl)dimethylammonio]-1-propanesulfonate (i.e. CHAPS; oxidase IC50: 0.17 mM, reductase IC50: 0.82 mM); alpha-glycyrrhetinic acid (oxidase, IC50: 14 nmol, reductase, IC50: 42 nmol); beta-glycyrrhetinic acid (oxidase, IC50: 2.9 nmol, reductase, IC50: 13 nmol); betulin (inhibition at 0.1 mM: oxidase 36%, reductase 34.5%); cholesterol (oxidase: 18.6% inhibition at 0.1 mM, reductase: 7.4% inhibition at 0.1 mM); G-strophanthidin (inhibition at 0.1 mM: oxidase 4.8%, reductase 6.1%); glycyrrhizic acid (oxidase, IC50: 0.0039 mM, reductase, IC50: 0.013 mM); helvolic acid (inhibition at 0.1 mM: oxidase 13%, reductase 18.5%); lanosterol (oxidase IC50: 0.00065 mM, reductase IC50: 0.0017 mM); lupeol (inhibition at 0.1 mM: oxidase 52%, reductase 38.4%); all inhibitory compounds tested show competitive inhibition, more effective inhibition of oxidative than reductive activity, inhibition is enhanced by C11-oxygen function and a C7-OH function, inhibition is influenced by steric conformation of inhibitor; N,N-bis(3-D-gluconamidopropyl)cholamide (i.e. BIGCHAP; oxidase IC50: 0.0026 mM, reductase IC50: 0.0058 mM); N,N-bis(3-D-gluconamidopropyl)deoxycholamide (i.e. deoxy-BIGCHAP; oxidase IC50: 0.055 mM, reductase IC50: 0.58 mM); oleanolic acid (oxidase IC50: 0.00015 mM, reductase IC50: 0.00055 mM)
IC50: 0.000013 mM for beta-glycyrrhetinic acid (oxidase, IC50: 2.9 nmol, reductase, IC50: 13 nmol); 0.000042 mM for alpha-glycyrrhetinic acid (oxidase, IC50: 14 nmol, reductase, IC50: 42 nmol); 0.00055 mM for oleanolic acid (oxidase IC50: 0.00015 mM, reductase IC50: 0.00055 mM); 0.0017 mM for lanosterol (oxidase IC50: 0.00065 mM, reductase IC50: 0.0017 mM); 0.0058 mM for N,N-bis(3-D-gluconamidopropyl)cholamide (oxidase IC50: 0.0026 mM, reductase IC50: 0.0058 mM); 0.013 mM for glycyrrhizic acid (oxidase, IC50: 0.0039 mM, reductase, IC50: 0.013 mM); 0.58 mM for N,N-bis(3-D-gluconamidopropyl)deoxycholamide (oxidase IC50: 0.055 mM, reductase IC50: 0.58 mM); 0.82 mM for 3-[(3-cholamidopropyl)dimethylammonio]-1-propanesulfonate (oxidase IC50: 0.17 mM, reductase IC50: 0.82 mM)
Source tissue: kidney

Sang, G.W.; Lorenzo, B.; Reidenberg, M.M. Inhibitory effects of gossypol on corticosteroid 11beta-hydroxysteroid dehydrogenase from guinea pig kidney: A possible mechanism for causing hypokalemia (1991), J. Steroid Biochem. Mol. Biol., 39, 169-176.
Organisms: Cavia porcellus
Protein: guinea pig; haired and hairless strains
Natural substrates and products: 11beta,21-dihydroxypregn-4-en-3,20-dione + NADP+ -> 21-hydroxy-pregn-4-en-3,11,20-trione + NADPH + H+
Cofactors: NADP+; NADPH
Inhibitors (-): glycyrrhizic acid (dose-dependent competitive inhibition, IC50: 1.994 mM); gossypol acetic acid (dose-dependent competitive inhibition, IC50: 0.297 mM, (+)-isomer more potent inhibitor than (-)-isomer, mutant hairless strain more sensitive to inhibition than haired strain due to pharmacogenetic differences between the strains)
IC50: 0.297 mM for gossypol acetic acid (dose-dependent competitive inhibition, IC50: 0.297 mM, (+)-isomer more potent inhibitor than (-)-isomer, mutant hairless strain more sensitive to inhibition than haired strain due to pharmacogenetic differences between the strains); 1.994 mM for glycyrrhizic acid (dose-dependent competitive inhibition, IC50: 1.994 mM)
KM: 0.0027 mM for 11beta,21-dihydroxypregn-4-en-3,20-dione
Source tissue: kidney (cortex)
Storage: -70°C, 0.01 M sodium phosphate, pH 7.0, 0.25 M sucrose, 6 weeks

Monder, C.; Lakshmi, V.; Miroff, Y. Kinetic studies on rat liver 11beta-hydroxysteroid dehydrogenase (1991), Biochim. Biophys. Acta, 1115, 23-29.
Organisms: Rattus sp.
Natural substrates and products: 11beta,17,21-trihydroxy-pregn-4-ene-3,20-dione + NADP+ => 17,21-dihydroxy-pregn-4-ene-3,11,20-trione + NADPH (i.e. cortisol; product: i.e. cortisone); 21-hydroxy-pregn-4-en-3,11,20-trione + NADPH => 11beta,21-dihydroxypregn-4-en-3,20-dione + NADP+ (product: i.e. corticosterone)
Cofactors: NADP+; NADPH
Inhibitors (-): 3beta-hydroxy-11-oxo-18beta-olean-12-en-30-oic-acid (competitive inhibition, Ki: 4 nM; i.e. glycyrrhetinic acid); glycyrrhizic acid (competitive inhibition, Ki: 0.0005 mM); no end-product inhibition
KM: 0.000196 mM for NADP+ (reduction of corticosterone, ordered sequential mechanism); 0.00183 mM for 11beta,21-dihydroxypregn-4-en-3,20-dione; 0.00355 mM for NADPH (oxidation of cortisol); 0.0173 mM for 11beta,17,21-trihydroxy-pregn-4-ene-3,20-dione (i.e. cortisol)
Source tissue: liver
Stability: NADP+ protects enzyme activity
Storage: -20°C, 1 mM NADP+, several months

Agarwal, A.K.; Tusie-Luna, M.T.; Monder, C.; White, P.C. Expression of 11beta-hydroxysteroid dehydrogenase using recombinant vaccinia virus (1990), Mol. Endocrinol., 4, 1827-1832.
Organisms: Rattus sp.
Natural substrates and products: 11beta,21-dihydroxypregn-4-en-3,20-dione + NADP+ <=> 21-hydroxy-pregn-4-en-3,11,20-trione + NADPH + H+
Cofactors: NADP+; NADPH
Activators (+): Triton DF-18 (slight activation); Triton X-100 (slight activation)
Inhibitors (-): 3-[(3-cholamidopropyl)dimethylammonio]-1-propanesulfonate (decreased dehydrogenase activity, no effect on reductase activity; i.e. CHAPS); 3beta-hydroxy-11-oxo-18beta-olean-12-en-30-oic-acid (50% inhibition of dehydrogenase activity at 5 nM, 50% inhibition of oxoreductase activity at 20 nM; i.e. glycyrrhetinic acid); A1-tunicamycin (50% inhibition at 50 ng/ml, reductase activity not affected)
KM: 0.0011 mM for 11beta,21-dihydroxypregn-4-en-3,20-dione (at pH 7.0); 0.00144 mM for 21-hydroxy-pregn-4-en-3,11,20-trione (at pH 7.0); 0.00214 mM for 11beta,21-dihydroxypregn-4-en-3,20-dione (at pH 8.5); 0.00283 mM for 21-hydroxy-pregn-4-en-3,11,20-trione (at pH 8.5)
kcat: 0.0000883 s-1 for 11beta,21-dihydroxypregn-4-en-3,20-dione (at pH 7.0); 0.000113 s-1 for 21-hydroxy-pregn-4-en-3,11,20-trione (at pH 7.0); 0.000183 s-1 for 21-hydroxy-pregn-4-en-3,11,20-trione (at pH 8.5); 0.000228 s-1 for 11beta,21-dihydroxypregn-4-en-3,20-dione (at pH 8.5)
Source tissue: liver
Post-translational modification: glycoprotein
pH optimum: 5.5-6.5 (reductase activity); 8.5-9.5 (oxidase activity)
pH stability: 7 (11-dehydrogenase activity stable for 2 h, reductase activity rapidly decreases); 8.5 (11-dehydrogenase activity stable for 2 h, reductase activity rapidly decreases)
Thermal stability: 37 °C (pH 7.0 or 8.5, stable for 1 h)
Cloning: expression in TK-143 B cells by vaccinia virus infection
Purification: to homogeneity, recombinant enzyme

Monder, C.; Lakshmi, V. Evidence for kinetically distinct forms of corticosteroid 11beta-dehydrogenase in rat liver microsomes (1989), J. Steroid Biochem., 32, 77-83.
Organisms: Rattus sp.
Natural substrates and products: 11beta,17,21-trihydroxy-pregn-4-ene-3,20-dione + NADP+ -> 17,21-dihydroxy-pregn-4-ene-3,11,20-trione + NADPH (i.e. cortisol; product: i.e. cortisone); 11beta,21-dihydroxypregn-4-en-3,20-dione + NADP+ -> 21-hydroxy-pregn-4-en-3,11,20-trione + NADPH + H+ (10-20fold faster than cortisol oxidation); 17,21-dihydroxy-pregn-4-ene-3,11,20-trione + NADPH <=> 11beta,17,21-trihydroxy-pregn-4-ene-3,20-dione + NADP+ (i.e. cortisone; product: i.e. cortisol)
Inhibitors (-): 11beta,17,21-trihydroxy-pregn-4-ene-3,20-dione (i.e. cortisol; poor inhibition of corticosterone oxidation); 11beta,21-dihydroxypregn-4-en-3,20-dione (potent inhibition of cortisol oxidation)
KM: high- and low Km forms, suggesting 2 isoenzymes, high-Km form represents 90% of total activity in untreated microsomes
Source tissue: liver
pH optimum: 8.5-9.5 (stimulated enzyme preparation); 10 (latent, detergent-treated preparation)

Monder, C.; Lakshmi, V. Corticosteroid 11beta-hydroxysteroid dehydrogenase activities in vertebrate liver (1988), Steroids, 52, 515-528.
Organisms: aves, dogfish, Mammalia, no activity in Necturus maculosus, no activity in shark, Rattus sp., no activity in frog, no activity in toad
Protein: no activity for the oxidative direction in frog, toad, mud, puppy, shark and bird livers [no activity in frog, no activity in toad]
Natural substrates and products: 11beta,21-dihydroxypregn-4-en-3,20-dione + NADP+ -> 21-hydroxy-pregn-4-en-3,11,20-trione + NADPH + H+ [Mammalia, aves, dogfish, Rattus sp.]
Activators (+): Triton DF-18 [Rattus sp.]; Triton DF-18 (microsome-linked property to detergent-dependent release of activity for all mammalian, but not for rat enzyme) [Mammalia]
Source tissue: liver [Mammalia, aves, dogfish, Rattus sp.]

Lakshmi, V.; Monder, C. Purification and characterization of the corticosteroid 11beta-dehydrogenase component of the rat liver 11beta-hydroxysteroid dehydrogenase complex (1988), Endocrinology, 123, 2390-2398.
Organisms: Rattus sp.
Natural substrates and products: 11beta,17,21-trihydroxy-pregn-4-ene-3,20-dione + NADP+ => 17,21-dihydroxy-pregn-4-ene-3,11,20-trione + NADPH (i.e. cortisol; product: i.e. cortisone); 21-hydroxy-pregn-4-en-3,11,20-trione + NADPH => 11beta,21-dihydroxypregn-4-en-3,20-dione + NADP+ (10times higher activity than for cortisol; product: i.e. corticosterone)
KM: 0.00183 mM for 11beta,21-dihydroxypregn-4-en-3,20-dione; 0.0173 mM for 11beta,17,21-trihydroxy-pregn-4-ene-3,20-dione (i.e. cortisol)
Source tissue: liver
Post-translational modification: glycoprotein
Subunits: x * 34000, SDS-PAGE
Molecular weight: 34000 Da (x * 34000, SDS-PAGE)
Purification: to homogeneity, affinity chromatography

Pearson Murphy, B.E. Specificity of human 11beta-hydroxysteroid dehydrogenase (1981), J. Steroid Biochem., 14, 807-809.
Organisms: Homo sapiens
Natural substrates and products: 11alpha-hydroxy-pregn-4-ene-3,20-dione + ? -> pregn-4-ene-3,11,20-trione + ? (2fold higher activity than for cortisol); 11alpha-hydroxy-pregn-4-ene-3,20-dione + ? -> pregn-4-ene-3,11,20-trione + ? (i.e. 11alpha-hydroxy progesterone); 11beta,17,21-trihydroxy-pregn-4-ene-3,20-dione + ? -> 17,21-dihydroxy-pregn-4-ene-3,11,20-trione + ? (i.e. cortisol); 11beta,17beta-dihydroxyandrost-4-ene-3-one + ? -> 17beta-hydroxyandrost-4-ene-3,11-dione + ? (same activity as for cortisol); 11beta,17beta-dihydroxyandrost-4-ene-3-one + ? -> 17beta-hydroxyandrost-4-ene-3,11-dione + ? (i.e. 11beta-hydroxy-testosterone); 11beta,20alpha-dihydroxypregn-4-ene-3-one + ? -> 20alpha-hydroxypregn-4-ene-3,11-dione + ? (4fold activity than for cortisol); 11beta,20alpha-dihydroxypregn-4-ene-3-one + ? -> 20alpha-hydroxypregn-4-ene-3,11-dione + ? (i.e. 11beta-hydroxy,20-dihydroprogesterone); 11beta,20beta-dihydroxypregn-4-ene-3-one + ? -> 20beta-hydroxypregn-4-ene-3,11-dione + ? (46% of the activity compared to cortisol); 11beta,20beta-dihydroxypregn-4-ene-3-one + ? -> 20beta-hydroxypregn-4-ene-3,11-dione + ? (i.e. 11beta,20beta-dihydroxoprogesterone); 11beta,21-dihydroxypregn-4-en-3,20-dione + ? -> 11-dehydro,21-hydroxy-pregn-4-en-3,20-dione + ? (i.e. corticosterone); 11beta,21-dihydroxypregn-4-en-3,20-dione + ? -> 11-dehydro,21-hydroxy-pregn-4-en-3,20-dione + ? (3fold activity than for cortisol); 11beta-hydroxy-pregn-4-ene-3,20-dione + ? -> pregn-4-ene-3,11,20-trione + ? (highest activity); 11beta-hydroxy-pregn-4-ene-3,20-dione + ? -> pregn-4-ene-3,11,20-trione + ? (i.e. 11beta-hydroxy progesterone); 11beta-hydroxyandrost-4-ene-3,17-dione + ? -> androst-4-ene-3,11,17-trione + ? (i.e. 11beta-hydroxy-androstenedione); 11beta-hydroxyandrost-4-ene-3,17-dione + ? -> androst-4-ene-3,11,17-trione + ? (38% of the activity compared to cortisol)
Substrates and products: 11beta,20beta-dihydroxypregn-4-ene-3-one + ? -> 20beta-hydroxypregn-4-ene-3,11-dione + ? (i.e. 11beta,20beta-dihydroxyprogesterone); 20alpha-hydroxypregn-4-ene-3-one + ? -> 20alpha-hydroxypregn-4-ene-3,11-dione + ? (4fold activity than for cortisol); 20alpha-hydroxypregn-4-ene-3-one + ? -> 20alpha-hydroxypregn-4-ene-3,11-dione + ? (i.e. 11beta-hydroxy,20-dihydroprogesterone)
Source tissue: placenta